# SRCAP (Snf2 related CREBBP activator protein)

Organism: Homo sapiens
Source: CollecTRI
Content: signed transcription factor to target gene interactions collected from curated and text-mined resources

Activated targets (1):
- KLK3 (kallikrein related peptidase 3): SIGNOR, TRRUST; PMID 20432434

Targets with no sign in the literature, counted as activated by default (1):
- PCK2 (phosphoenolpyruvate carboxykinase 2, mitochondrial): TRRUST; PMID 11522779
